MNXR204359: reaction in the MetaNetX namespace

Reaction: 7 CO2 (MNXM13) + 7 acyl carrier protein (MNXM1563620) + Octadecanoyl-ACP (n-C18:0ACP) (MNXM1564046) + 16 NADP(+) (MNXM5) + 8 H2O (WATER) = Acetoacetyl-ACP (MNXM1563894) + 7 Malonyl-[acyl-carrier protein] (MNXM1564024) + 16 NADPH (MNXM738702)
Not balanced or not checked.

The same reaction in each source database:
- VMH C180SN: 16 Nicotinamide adenine dinucleotide phosphate - reduced + 23 h + Acetoacetyl-ACP + 7 Malonyl-[acyl-carrier protein] => 8 Water + 16 Nicotinamide adenine dinucleotide phosphate + 7 Carbon dioxide + 7 acyl carrier protein + Octadecanoyl-ACP (n-C18:0ACP)
- VMH C180SNrev: 8 Water + 16 Nicotinamide adenine dinucleotide phosphate + 7 Carbon dioxide + 7 acyl carrier protein + Octadecanoyl-ACP (n-C18:0ACP) => 16 Nicotinamide adenine dinucleotide phosphate - reduced + 23 h + Acetoacetyl-ACP + 7 Malonyl-[acyl-carrier protein]
